AQP9 (aquaporin 9)
Signalling relations curated in SPIKE. Organism: Homo sapiens.

Interacts with: TWF2 (IP) [PMID 17353931]